methylaspartate ammonia-lyase
EC 4.3.1.2
Class: Lyases > Carbon-nitrogen lyases > Ammonia-lyases
Systematic name: L-threo-3-methylaspartate ammonia-lyase (mesaconate-forming)
Also called: beta-methylaspartase; 3-methylaspartase; L-threo-3-methylaspartate ammonia-lyase

## Reaction
  L-threo-3-methylaspartate = mesaconate + NH3

## Reactions in KEGG
  L-threo-3-Methylaspartate <=> Mesaconate + Ammonia (R03696)

## Substrates
  L-threo-3-methylaspartate

## Products
  mesaconate; NH3

## Pathways
  Glyoxylate and dicarboxylate metabolism (map00630)
  C5-Branched dibasic acid metabolism (map00660)
  Metabolic pathways (map01100)
  Microbial metabolism in diverse environments (map01120)

## Comment
  A cobalamin protein.

## Orthologs
  methylaspartate ammonia-lyase (mal, K04835)

## History
  EC 4.3.1.2 created 1961

## References
  BARKER HA et al. Enzymic preparation and characterization of an alpha-L-beta-methylaspartic acid. Arch Biochem Biophys 78:468-76 (1958) PMID:13618029
  Bright HJ and Ingraham LL. The preparation of crystalline beta-methylaspartase. Biochim Biophys Acta 44:586-588 (1960)
